# arabinogalactan degradation locus of Maribacter sp. MAR_2009_72 (PUL0737)

Experimentally studied polysaccharide utilization locus (dbCAN-PUL).
Substrate: arabinogalactan
Direction: degradation
Organism: Maribacter sp. MAR_2009_72
Genome: NZ_VISB01000001.1, 216319-247401
Loci: JM81_RS00845-JM81_RS00920 (JM81_0175-JM81_0190)
Evidence: mass spectrometry, SDS-PAGE, growth assay
PMID: 38569650
CAZyme families: CE20|CE20,GH10,GH43_1,GH67

Genes in order:

JM81_RS00845, 1-2196 (+): PepSY domain-containing protein
JM81_RS00850, 2292-4259 (-): transporter, TC 3.A.3.6.5
JM81_RS00855, 4304-4720 (-): transcription factor, FUR,DBD-SUPERFAMILY + 0041150
JM81_RS00860, 4857-5828 (-): succinylglutamate desuccinylase/aspartoacylase family protein
JM81_RS00865 (rimK), 5818-6693 (-): 30S ribosomal protein S6--L-glutamate ligase
JM81_RS00870, 6865-8799 (-): CAZyme, CE20 + CE20
JM81_RS00875, 8812-9852 (-): CAZyme, GH43_1
JM81_RS00880, 9856-11307 (-): transporter, TC 2.A.2.3.4
JM81_RS00885, 11332-12483 (-): CAZyme, GH10
JM81_RS00890, 12692-16861 (-): transcription factor, HTH_AraC,HTH_AraC,DBD-SUPERFAMILY + 0036286,DBD-SUPERFAMILY + 0035607
JM81_RS00895, 16891-19062 (-): CAZyme, GH67
JM81_RS00900, 19273-22581 (-): VCBS repeat-containing protein
JM81_RS00905, 22691-24175 (-): transporter, TC 8.A.46.1.3
JM81_RS00910, 24196-27192 (-): transporter, TC 1.B.14.6.1
JM81_RS00915, 27577-29739 (+): thioredoxin domain-containing protein
JM81_RS00920, 29887-31083 (+): signal transduction protein, Aminotran_1_2